A KEGG ortholog group

Reactions catalysed:
* (S)-2-Benzoylsuccinyl-CoA + CoA <=> Benzoyl-CoA + Succinyl-CoA (R05587)

Pathways:
* Toluene degradation (map00623)
* Metabolic pathways (map01100)
* Microbial metabolism in diverse environments (map01120)
* Degradation of aromatic compounds (map01220)

Modules:
* Toluene degradation, anaerobic, toluene => benzoyl-CoA (M00418)

Functional classification:
* Enzymes > 2. Transferases > 2.3  Acyltransferases > 2.3.1  Transferring groups other than aminoacyl groups > 2.3.1.310  benzoylsuccinyl-CoA thiolase

Name of this ortholog: benzoylsuccinyl-CoA thiolase BbsA subunit
KEGG ortholog K07549
Symbol: bbsA
EC: 2.3.1.310

Cross-references:
* COG: COG1545

References:
* Leuthner B and Heider J. Anaerobic toluene catabolism of Thauera aromatica: the bbs operon codes for enzymes of beta oxidation of the intermediate benzylsuccinate. J Bacteriol 182:272-7 (2000) doi:10.1128/JB.182.2.272-277.2000
